SynGO synapse annotation of Fbxl20
Organism: Mus musculus
Type: Gene Ontology causal activity model
Rationale: Fbxl20/SCRAPPER is enriched in synaptic membrane fractions from mouse brain (Figure 1D). Immunofluorescence analysis revealed a punctate distribution of SCRAPPER (Figure 1F) that predominantly colocalized with synaptophysin, a known synaptic vesicle protein and presynapse marker.. Experimental description: M&M: "Subcellularly, SCRAPPER was enriched in synaptic membrane fractions from the **mouse** brain (Figure 1D)." "Primary cultured neurons from SCR-KO **mice** were prepared with P1- P3 mice".

Annotated activities:
1. activity of Fbxl20 [cell fractionation, cell-based assay, confocal microscopy, immunodetection assay, qualitative western immunoblotting: PMID 17803915]
   occurs in: synapse (part of hippocampal formation) [PMID 17803915]

Gene products: Fbxl20